Organism: Homo sapiens
Source: DisGeNet, disease

Members (11):
CASP1, CBS, DES, GNMT, MTHFR, MTRR, NPHS1, PON1, PYCARD, SLC46A1, TNF

Category: Hyperhomocysteinemia